NPFFR2 (neuropeptide FF receptor 2)
Signalling relations curated in SPIKE. Organism: Homo sapiens.

Member of: Rhodopsin-beta (family)